Caption: (A) The steps of glycolysis and ether lipid synthesis. The numbers indicate enzymes linked to panel (B). The question mark indicates that no homolog is identified in the previous study []. (B) The spectral counts of the related proteins identified from each gland. The pathway numbers are linked to panel (A). p., predicted.
Paper: Shotgun proteomics deciphered age/division of labor-related functional specification of three honeybee (Apis mellifera L.) exocrine glands. Toshiyuki Fujita, et al. PLoS One. 2018;13(2):e0191344. PMC5813902, F6
Pathway figure: Shotgun proteomics deciphered age/division of labor-related functional specification of three honeybee (Apis mellifera L.) exocrine glands
